Category: Prostate cancer cells 
Organism: Homo sapiens
Source: Exocarta, tissue

Members (54):
1. AGPS, AGRN, APP, ATP1A1, ATP6AP2, BSG, CAV1, CD44, CD63, CD81, CD9, CLSTN1, CLU, COL4A2, CTSA, CTSD, DAG1, EDIL3, FLOT1, GAA, GAPDH, GGH, GNB1, GNB2, GOT1, GPC1, HSPA5, ICAM1, IGFBP2, ITGA3, ITGAV, KRT18, LAMC1, LOXL2, LTBP3, MATN2, MFGE8, MYO1C, NT5E, PAM, PDCD6IP, PEF1, PLAU, RRAS2, SDC4, SLC1A5, SLC2A1, STOM, TGFB1, THBS1
2. TIMP2, TPBG, TSG101, VCL